# Metaraminol
KEGG drug group DG00218

Class
* Cardiovascular agent
* DG01703  Cardiotonic
* DG01702  Phenethylamine cardiotonic
* DG01456  Adrenergic receptor agonist
* DG01450  alpha-Adrenergic receptor agonist

Members
* D08192  Metaraminol (INN)
* D01019  Metaraminol bitartrate (JAN/USP)

Comment
* ATC code: C01CA09
